Organism: Bacillus pumilus SAFR-032
Source: RegPrecise 3
Regulator type: RNA regulatory element
Size: 6 genes in 1 operons
Method: comparative genomics reconstruction; positions are relative to the first gene's start codon

Regulated operons:
- srfAA-srfAB-srfAC-BPUM_0322-BPUM_0323-srfAD. Element: GAAGAAAAAGGCAAA... at -232 (score 66.4). Genes: srfAA (BPUM_0319): Surfactin synthetase subunit 1; srfAB (BPUM_0320): Surfactin synthetase subunit 2; srfAC (BPUM_0321): Surfactin synthetase subunit 1; BPUM_0322: Peptide antibiotics synthetase; BPUM_0323: Peptide antibiotics synthetase; srfAD (BPUM_0324): Surfactin synthetase thioesterase subunit (EC 3.1.2.-).

Regulon: GEMM_RNA_motif regulon
Biological process: Second messenger response
Effector: Cyclic diguanylate
Regulator family: RF01051
Regulog: GEMM_RNA_motif - Bacillales
